Organism: Homo sapiens
Source: UniProt location, location

Members (10):
- AIM2, CASP4, DDX3X, DHX33, GSDMD, NLRC4, NLRP3, NLRP6, NLRP9, PYCARD

Category: Inflammasome